Ortholog: GTPase HRas
KEGG ortholog K02833
Symbol: HRAS

[Pathways]
EGFR tyrosine kinase inhibitor resistance (map01521)
Endocrine resistance (map01522)
MAPK signaling pathway (map04010)
ErbB signaling pathway (map04012)
Ras signaling pathway (map04014)
Rap1 signaling pathway (map04015)
Chemokine signaling pathway (map04062)
FoxO signaling pathway (map04068)
Sphingolipid signaling pathway (map04071)
Phospholipase D signaling pathway (map04072)
Mitophagy - animal (map04137)
Autophagy - animal (map04140)
Endocytosis (map04144)
mTOR signaling pathway (map04150)
PI3K-Akt signaling pathway (map04151)
Apoptosis (map04210)
Longevity regulating pathway (map04211)
Longevity regulating pathway - multiple species (map04213)
Cellular senescence (map04218)
Axon guidance (map04360)
VEGF signaling pathway (map04370)
Apelin signaling pathway (map04371)
Focal adhesion (map04510)
Cadherin signaling (map04519)
Gap junction (map04540)
Signaling pathways regulating pluripotency of stem cells (map04550)
C-type lectin receptor signaling pathway (map04625)
JAK-STAT signaling pathway (map04630)
Natural killer cell mediated cytotoxicity (map04650)
T cell receptor signaling pathway (map04660)
B cell receptor signaling pathway (map04662)
Fc epsilon RI signaling pathway (map04664)
Thermogenesis (map04714)
Long-term potentiation (map04720)
Neurotrophin signaling pathway (map04722)
Cholinergic synapse (map04725)
Serotonergic synapse (map04726)
Long-term depression (map04730)
Regulation of actin cytoskeleton (map04810)
Insulin signaling pathway (map04910)
GnRH signaling pathway (map04912)
Estrogen signaling pathway (map04915)
Melanogenesis (map04916)
Prolactin signaling pathway (map04917)
Thyroid hormone signaling pathway (map04919)
Oxytocin signaling pathway (map04921)
Relaxin signaling pathway (map04926)
GnRH secretion (map04929)
AGE-RAGE signaling pathway in diabetic complications (map04933)
Growth hormone synthesis, secretion and action (map04935)
Alzheimer disease (map05010)
Pathways of neurodegeneration - multiple diseases (map05022)
Alcoholism (map05034)
Salmonella infection (map05132)
Hepatitis C (map05160)
Hepatitis B (map05161)
Human cytomegalovirus infection (map05163)
Human papillomavirus infection (map05165)
Human T-cell leukemia virus 1 infection (map05166)
Kaposi sarcoma-associated herpesvirus infection (map05167)
Human immunodeficiency virus 1 infection (map05170)
Pathways in cancer (map05200)
Viral carcinogenesis (map05203)
Proteoglycans in cancer (map05205)
MicroRNAs in cancer (map05206)
Chemical carcinogenesis - receptor activation (map05207)
Chemical carcinogenesis - reactive oxygen species (map05208)
Colorectal cancer (map05210)
Renal cell carcinoma (map05211)
Endometrial cancer (map05213)
Glioma (map05214)
Prostate cancer (map05215)
Thyroid cancer (map05216)
Melanoma (map05218)
Bladder cancer (map05219)
Chronic myeloid leukemia (map05220)
Acute myeloid leukemia (map05221)
Non-small cell lung cancer (map05223)
Breast cancer (map05224)
Hepatocellular carcinoma (map05225)
Gastric cancer (map05226)
Central carbon metabolism in cancer (map05230)
Choline metabolism in cancer (map05231)
PD-L1 expression and PD-1 checkpoint pathway in cancer (map05235)
Lipid and atherosclerosis (map05417)

[Diseases]
Bladder cancer (H00022)
Penile cancer (H00025)
Cervical cancer (H00030)
Thyroid cancer (H00032)
Squamous cell carcinoma (H00040)
Noonan syndrome and related disorders (H00523)
Giant cell tumor of bone (H01470)
Merkel cell carcinoma (H01555)
Medullary thyroid cancer (H01592)
Angiosarcoma (H01666)
Costello syndrome (H01747)
Epidermal nevus (H02627)
Schimmelpenning-Feuerstein-Mims syndrome (H02628)
Congenital melanocytic nevus syndrome (H02874)

[Functional classification]
KEGG Orthology (KO) > Brite Hierarchies > Protein families: genetic information processing > Membrane trafficking
KEGG Orthology (KO) > Brite Hierarchies > Protein families: signaling and cellular processes > Exosome
KEGG Orthology (KO) > Brite Hierarchies > Protein families: signaling and cellular processes > GTP-binding proteins
Membrane trafficking > Exocytosis > Small GTPases and associated proteins > Other small GTPases and associated proteins
Membrane trafficking > Endocytosis > Macropinocytosis > Ras GTPases
Exosome > Exosomal proteins > Exosomal proteins of other body fluids (saliva and urine)
Exosome > Exosomal proteins > Exosomal proteins of colorectal cancer cells
GTP-binding proteins > Small (monomeric) G-proteins > Ras Family > Ras [OT]

[Genes in model organisms]
Homo sapiens (human): HRAS
Mus musculus (house mouse): Hras
Rattus norvegicus (rat): Hras, Hrasl1
Danio rerio (zebrafish): hrasa, hrasb

[References]
Przybojewska B and Plucienniczak G. Nucleotide sequence of c-H-ras-1 gene from B6C3F1 mice. Acta Biochim Pol 43:575-8 (1996) PMID:8922043
